MNXR100136: Gamma glutamyltransferase

Reaction: glutathione (MNXM490899) + H2O (WATER) = L-cysteinylglycine (MNXM683) + L-glutamate (MNXM741173)
Mass and charge balanced.
Compounds:
- glutathione (MNXM490899; chebi:57925), C10H16N3O6S, charge -1, SMILES [NH3+][C@@H](CCC(=O)N[C@@H](CS)C(=O)NCC(=O)[O-])C(=O)[O-]
- H2O (WATER; mnx:WATER), H2O, charge 0, SMILES [H]O[H]
- L-cysteinylglycine (MNXM683; chebi:61694), C5H10N2O3S, charge 0, SMILES [NH3+][C@@H](CS)C(=O)NCC(=O)[O-]
- L-glutamate (MNXM741173; chebi:29985), C5H8NO4, charge -1, SMILES [NH3+][C@@H](CCC(=O)[O-])C(=O)[O-]
EC numbers: 2.3.2.2 (gamma-glutamyltransferase); 3.4.19; 3.4.19.13 (glutathione gamma-glutamate hydrolase)

The same reaction in each source database:
- BiGG GGTAe2 (Gamma glutamyltransferase): Cys Gly C5H10N2O3S + L-Glutamate = Reduced glutathione + H2O H2O
- BiGG GTHRDH_syn (Glutathione hydralase (periplasmic)): Cys Gly C5H10N2O3S + L-Glutamate = Reduced glutathione + H2O H2O
- BiGG GTHRDHpp (Glutathione hydralase (periplasmic)): Cys Gly C5H10N2O3S + L-Glutamate = Reduced glutathione + H2O H2O
- KEGG R00494 (glutathione gamma-glutamylaminopeptidase): Glutathione + H2O <=> Cys-Gly + L-Glutamate
- MetaCyc RXN-12618: glutathione + H2O => L-cysteinylglycine + L-glutamate
- Rhea 28807: glutathione + H2O = L-cysteinylglycine + L-glutamate
- SABIO-RK 926: H2O + Reduced glutathione = L-Glutamate + L-Cysteinylglycine
- ModelSEED rxn00350 (glutathione gamma-glutamylaminopeptidase; R00494; glutathione hydralase; glutathione hydrolase): H2O + GSH = L-Glutamate + Cys-Gly
- ModelSEED rxn23048 (glutathione hydrolase; RXN-12618.e; glutathione gamma-glutamylaminopeptidase; glutathione hydralase): H2O + GSH = L-Glutamate + Cys-Gly
- ModelSEED rxn28902 (RXNQT-4143.v; glutathione gamma-glutamylaminopeptidase; glutathione hydralase; glutathione hydrolase): H2O + GSH = L-Glutamate + Cys-Gly
- ModelSEED rxn29964 (glutathione hydralase (periplasmic); GTHRDHpp; glutathione gamma-glutamylaminopeptidase; glutathione hydralase; glutathione hydrolase): H2O + GSH = L-Glutamate + Cys-Gly
- ModelSEED rxn31054 (RXNQT-4143; glutathione gamma-glutamylaminopeptidase; glutathione hydralase; glutathione hydrolase; reac_1264): H2O + GSH = L-Glutamate + Cys-Gly
- ModelSEED rxn33431 (glutathione gamma-glutamylaminopeptidase; glutathione hydralase; glutathione hydrolase; rxn1512_p): H2O + GSH = L-Glutamate + Cys-Gly
- VMH GGTA: L-glutamate + L-cysteinylglycine => Water + Reduced glutathione
- VMH r0129: Water + Reduced glutathione => L-glutamate + L-cysteinylglycine
- VMH r0130: Water + Reduced glutathione => L-cysteinylglycine + L-glutamate
